Relations of Homo sapiens RNU5D-1 in Comparative Toxicogenomics Database, through Pathway Commons

RNU5D-1 is affected by aflatoxin B1 [PMID 27153756]; methylisothiazolinone [PMID 31629900]; sulforaphane [PMID 26833863]; valproic acid [PMID 29154799].